Relations of Homo sapiens SNW1 in PhosphoSitePlus, through Pathway Commons

SNW1 has its phosphorylation controlled by ABL1 [PMID 17360941, 21406692, 22461510, 25814448, 25884760, 28666867].